viral-precursor-polyprotein-fragments (cpd28646) in ModelSEED biochemistry

Synonyms: viral precursor polyprotein fragments

MetaCyc viral-precursor-polyprotein-fragments

Formed in:
- H2O + viral-precursor-polyprotein <=> viral-precursor-polyprotein-fragments (rxn18119, EC 3.4.21.98)
- 4 H2O + viral-precursor-polyprotein <=> 5 viral-precursor-polyprotein-fragments (rxn47979, EC 3.4.21.98)